# CMP-N-acetylneuraminate + GM1 <=> CMP + GD1a
KEGG reaction R05942

[Equation]
CMP-N-acetylneuraminate + GM1 <=> CMP + GD1a

[Pathways]
* Glycosphingolipid biosynthesis - ganglio series (map00604)
* Metabolic pathways (map01100)

[Enzymes]
* 2.4.99.3 Transferred to (EC 2.4.3.2)
* Transferred to 2.4.3.2 (EC 2.4.99.2)
* Transferred to 2.4.3.4 (EC 2.4.99.4)

[Orthologs]
* beta-galactoside alpha-2,3-sialyltransferase (sialyltransferase 4A) (ST3GAL1, K00780): human ST3GAL1
* beta-galactoside alpha-2,3-sialyltransferase (sialyltransferase 4B) (ST3GAL2, K03368): human ST3GAL2

[Comment]
* Same as: R04648
